Ptpn5 (MGI:MGI:97807)
Organism: Mus musculus
Type: Gene Ontology causal activity model

Annotated activities:
- Ptpn5 acts causally upstream of or within protein dephosphorylation [mutant phenotype: PMID 16025111]
- Ptpn5 has protein tyrosine phosphatase activity [mutant phenotype: PMID 16025111]